# RPS12
Type: protein
Organism: Homo sapiens
Identifier: P25398
Protein name: Small ribosomal subunit protein eS12

Curated causal relations that act on it:
1. ZBED1 (E3 SUMO-protein ligase ZBED1) increases the expression of RPS12 by transcriptional regulation.
  Evidence (PMID 17220279; Homo sapiens, HeLa cell): HDRE-like sequences act as positive regulatory elements for RP gene promoter activities in vivo.   Cotransfection of a plasmid expressing hDREF increased luciferase expression directed by each RP gene promoter more than 30% compared with the values obtained without the hDREF-expressing plasmid.